Pathway figure: HIF-1A inhibitors modulate different levels of the HIF-1A activation pathway
Paper: HIF-1α pathway: role, regulation and intervention for cancer therapy. Georgina N. Masoud, et al. Acta Pharm Sin B. 2015 Sep;5(5):378-389. PMC4629436, Figure 5
Text mining of the figure suggests these Homo sapiens genes: HIF1A, PIK3R6, HIF1AN, PIK3R4, PIK3R5, ARNT, RBMS1, PIK3CD, MTOR, PIK3R3, PIK3CA, PIK3CG, HSP90AA1, PIK3CB

Caption: HIF-1α inhibitors modulate different levels of the HIF-1α activation pathway.
